Reaction: NAD+ + D-Glucose <-> NADH + H+ + D-Gluconate (SABIO-RK)

Bacillus subtilis: inositol 2-dehydrogenase (EC 1.1.1.18), iolG (P26935). Source: Purification and properties of Bacillus subtilis inositol dehydrogenase (PMID 112095).
  - NAD+ + D-Glucose => D-Gluconate + H+ + NADH; pH 9, 25 °C; concentration(NAD+) 0.0005 M, Km(D-Glucose) 0.167 ± 0.02 M, Vmax 0.0001217 ± 8.333e-06 mol s^-1 g^-1, concentration(unknown compound) 0.005 mg/ml
  - D-Glucose + NAD+ => NADH + D-Gluconate + H+; pH 9, 25 °C; Vmax 0.0001667 ± 8.333e-07 mol s^-1 g^-1, concentration(unknown compound) 0.005 mg/ml, concentration(D-Glucose) 0.2 M, Km(NAD+) 0.00028 ± 3e-05 M
Sulfolobus solfataricus: glucose 1-dehydrogenase (EC 1.1.1.47), gdh (O93715). Source: Metabolic pathway promiscuity in the archaeon Sulfolobus solfataricus revealed by studies on glucose dehydrogenase and 2-keto-3-deoxygluconate aldolase (PMID 12824170).
  - NAD+ + D-Glucose => NADH + H+ + D-Gluconate; recombinant; pH 7.5, 70 °C; kcat/Km(D-Glucose) 4.99e+04 M^-1 s^-1, Km(D-Glucose) 0.0015 ± 5e-05 M, Vmax 0.001833 ± 3.333e-05 katal g^-1, concentration(NAD+) 0.01 M, kcat 74.9 s^-1
Sulfolobus solfataricus: glucose 1-dehydrogenase (EC 1.1.1.47), gdh (O93715). Source: The structural basis of substrate promiscuity in glucose dehydrogenase from the hyperthermophilic archaeon Sulfolobus solfataricus (PMID 16556607).
  - D-Glucose + NAD+ => NADH + H+ + D-Gluconate
  - NAD+ + D-Glucose => H+ + NADH + D-Gluconate
  values for mutant T41A, pH 7.5, 70.0 °C: Km(D-Glucose) 0.0248 M, kcat(D-Glucose) 39 s^-1, kcat/Km(D-Glucose) 1600 M^-1 s^-1
  values for mutant T41V, pH 7.5, 70.0 °C: Km(D-Glucose) 0.0725 M, kcat(D-Glucose) 6 s^-1, kcat/Km(D-Glucose) 90 M^-1 s^-1